Pathway figure: Lineage diversification in the ureteric mesenchyme
Paper: Interplay of SHH, WNT and BMP4 signaling regulates the development of the lamina propria in the murine ureter. Philipp Straube, et al. Development. 2025 Feb 1;152(3). PMC11829765, F8
Text mining of the figure suggests these Homo sapiens genes: SHH, WNT7B, BMP4, ALDH1A2, MYOCD

Caption: Lineage diversification in the ureteric mesenchyme. Scheme summarizing the signals and connected cellular processes during smooth muscle cell (SMC) and lamina propria (LP) diversification in ureter development. From E11.5 to E14.5, SHH and WNT7B signal from the ureteric epithelium (UE) to the adjacent inner mesenchyme (IM) to induce expression of ALDH1A2 and BMP4. BMP4 represses ALDH1A2 in the inner region and thus assures activation of MYOCD and of the SMC program at ∼E14.5. From ∼E18.5 to P7, epithelial SHH and WNT7B signal from B-/I-cells to the adjacent mesenchymal cells to induce proliferation and differentiation of the LP (including expression of ALDH1A2). Both signaling pathways are also combinatorially required at lower concentrations to maintain differentiation and low proliferation of SMCs (thin lines). BMP4 signals from the LP to the adjacent tunica muscularis (TM) and urothelium. The function of BMP4 signaling in these tissues is unknown. OM, outer region of the ureteric mesenchyme; TA, tunica adventitia
